Possible Homo sapiens genes, matched automatically to the figure's text: WAS, AN, RB1
Possible Mus musculus genes, matched automatically to the figure's text: Cdk2, Cdk4, Was, E2f1, 106821731, Rb1, Cdk6

Caption: (A) Timeline summarizing discoveries which contributed to the development of the canonical regulation of G1/S progression. (B) Basic schematic of canonical G1/S control wherein mitogenic and oncogenic signals converge on CDK4/6–cyclin D activity. Although these factors support the assembly and activation of the complexes, select oncogenic signaling can induce p16INK4A to yield oncogene-induced senescence. The activation of CDK4/6 initiates the phosphorylation of RB and enables the subsequent activation of CDK2/cyclin E that contributes to the hyperphosphorylation and functional inactivation of RB. p27KIP1 plays a complex role in CDK4/6 activation state, but is a potent CDK2 inhibitor. With RB inactivation, E2F-mediated transcription elicits a program of gene expression to drive progression through the remainder of the cell cycle. Adapted from [].
Paper: Cancer cell cycle dystopia: heterogeneity, plasticity, and therapy. Agnieszka K. Witkiewicz, et al. Trends Cancer. ;8(9):711-725. PMC9388619, F2
Pathway figure: Canonical G1/S pathway
